Pathway figure: Endothelial cell senescence
Paper: Endothelial Senescence: From Macro- to Micro-Vasculature and Its Implications on Cardiovascular Health. Peichun Wang, et al. Int J Mol Sci. 2024 Feb;25(4). PMC10889199, F1
Text mining of the figure suggests these Homo sapiens genes: MTOR, SIRT1, CDK4, CDK6

Caption: Mechanism of endothelial cell senescence. Senescent endothelial cells develop a senescence-associated secretory phenotype (SASP) and an increase of SA-β-Gal activity. Senescence results in decrease of endothelial NO synthase expression and reduction of NO production, and the inducible NO synthase (iNOS) and ROS levels increase significantly, leading to DNA damage and promotion of senescence and apoptosis. Senescent cells also exhibit upregulation of p53/p21 or p16/Rb pathways and markers associated with activation of the DNA damage response (p38MAPK and γH2AX). In addition, the VEGF signaling pathway, along with AMPK, mTOR, and SIRT1, is also involved in the endothelial cell senescence
